Pathway figure: Pathways of protein folding after exposure to protein damage during aging
Paper: The Shock of Aging: Molecular Chaperones and the Heat Shock Response in Longevity and Aging – A Mini-Review. Stuart K. Calderwood, et al. Gerontology. 2009 Sep;55(5):550-558. PMC2754743, F1
Candidate Homo sapiens genes, from OCR of the figure and alias matching: HSPB1, HSPB2, HSPA1A, HSPA4, ATP8A2

Caption: Pathways of protein folding after exposure to protein damage during aging. Unfolded proteins accumulate in aging cells due to their exposure to damaging stresses or expression of proteins with dominant conformations that tend towards aggregation. Such proteins can, however, be folded by ATP-dependent chaperones such as Hsp70 or small HSP such as Hsp27 that function independently of ATP and tend to form high-molecular-weight folding complexes. Each pathway plays a significant role in longevity through recognition and refolding of damaged proteins.
